EC 4.2.1.22: cystathionine beta-synthase (BRENDA) (part 2 of 6)
Reaction: L-serine + L-homocysteine = L-cystathionine + H2O

Jhee, K.H.; Niks, D.; McPhie, P.; Dunn, M.F.; Miles, E.W. Yeast cystathionine beta-synthase reacts with L-allothreonine, a non-natural substrate, and L-homocysteine to form a new amino acid, 3-methyl-L-cystathionine (2002), Biochemistry, 41, 1828-1835.
Organisms: Saccharomyces cerevisiae
Reaction and mechanism: L-serine + L-homocysteine = L-cystathionine + H2O (mechanism)
Substrates and products: L-allothreonine + homocysteine -> ? + H2O; L-Serine + homocysteine <=> Cystathionine + H2O; no substrate: L-threonine
Cofactors: pyridoxal 5'-phosphate (reacts with L-allothreonine to form a stable 3-methyl aminoacrylate intermediate)

Ojha, S.; Wu, J.; LoBrutto, R.; Banerjee, R. Effects of heme ligand mutations including a pathogenic variant, H65R, on the properties of human cystathionine beta-synthase (2002), Biochemistry, 41, 4649-4654.
Organisms: Homo sapiens
Substrates and products: L-Serine + homocysteine -> Cystathionine + H2O
Cofactors: heme; pyridoxal 5'-phosphate
Variants: C52A (reduced heme content, pyridoxal phosphate content comparable to wild-type enzyme, low catalytic activity); C52S (reduced heme content, pyridoxal phosphate content comparable to wild-type enzyme, low catalytic activity); H65R (reduced heme and pyridoxal phosphate content, low catalytic activity)
pH optimum: 8.3 (wild-type enzyme)
pH range: 6.5-9.5 (activity increases with increasing pH, C52S and H65R mutant)
Cloning: fusion protein with glutathione S-transferase

Aitken, S.M.; Kirsch, J.F. Kinetics of the yeast cystathionine beta-synthase forward and reverse reactions: continuous assays and the equilibrium constant for the reaction (2003), Biochemistry, 42, 571-578.
Organisms: Saccharomyces cerevisiae
Substrates and products: L-Serine + homocysteine <=> Cystathionine + H2O (hydroxylgroup of serine is replaced by the thiol of homocysteine); no substrates: D-, L-allo- and D-allo-cystathionine
Cofactors: pyridoxal 5'-phosphate (dependent)
Inhibitors (-): L-cystathione (product inhibition)
KM: 0.083 mM for L-cystathionine (pH 8.6, 37°C, reverse reaction); 0.3 mM for L-homocysteine (pH 8.6, 37°C); 1.2 mM for L-serine (pH 8.6, 37°C)
kcat: 0.56 s-1 for L-cystathionine (pH 8.6, 37°C); 6.08 s-1 for L-cystathionine (pH 8.6, 37°C); 21.5 s-1 for L-homocysteine (pH 8.6, 37°C)
pH optimum: 8.3
Purification: 95% pure

Aitken, S.M.; Kirsch, J.F. Role of active-site residues Thr81, Ser82, Thr85, Gln157, and Tyr158 in yeast cystathionine beta-synthase catalysis and reaction specificity (2004), Biochemistry, 43, 1963-1971.
Organisms: Saccharomyces cerevisiae
Reaction and mechanism: L-serine + L-homocysteine = L-cystathionine + H2O (ping-pong mechanism)
Substrates and products: L-serine + H2O -> NH3 + pyruvate (wild-type enzyme shows no beta-elimination reaction, beta elimination is only detectable in the following mutants: T81A, S82A, T85A, Q157A, Q157E, Q157H, Y158F); L-Serine + homocysteine <=> Cystathionine + H2O
kcat: 0.082 s-1 for L-serine (Q157H mutant, pH 8.6, 37°C); 0.083 s-1 for L-cystathionine (S82A mutant, pH 8.6, 37°C); 0.133 s-1 for L-cystathionine (T85A mutant, pH 8.6, 37°C); 0.418 s-1 for L-cystathionine (Y158F mutant, pH 8.6, 37°C); 0.45 s-1 for L-serine (T81A mutant, pH 8.6, 37°C); 0.56 s-1 for L-cystathionine (wild-type enzyme, pH 8.6, 37°C); 5.3 s-1 for L-serine (S82A mutant, pH 8.6, 37°C); 6.08 s-1 for L-cystathionine (wild-type enzyme, pH 8.6, 37°C); 8.2 s-1 for L-serine (Y158F mutant, pH 8.6, 37°C); 13.2 s-1 for L-serine (T85A mutant, pH 8.6, 37°C); 21.5 s-1 for L-serine (wild-type enzyme, pH 8.6, 37°C)
Variants: Q157A (no detectable beta-replacement activity, catalyzes a competing beta-elimination reaction, in which L-Ser is hydrolyzed to NH3 and pyruvate); Q157E (no detectable beta-replacement activity, catalyzes a competing beta-elimination reaction, in which L-Ser is hydrolyzed to NH3 and pyruvate); Q157H (enzyme suffers suicide inhibition via a mechanism in which the released aminoacrylate intermediate covalently attacks the internal aldimine of the enzyme, catalyzes a competing beta-elimination reaction, in which L-Ser is hydrolyzed to NH3 and pyruvate); S82A (catalyzes a competing beta-elimination reaction, in which L-Ser is hydrolyzed to NH3 and pyruvate); T81A (catalyzes a competing beta-elimination reaction, in which L-Ser is hydrolyzed to NH3 and pyruvate); T85A (catalyzes a competing beta-elimination reaction, in which L-Ser is hydrolyzed to NH3 and pyruvate); Y158F (3fold decreased beta-replacement activity, enzyme suffers suicide inhibition via a mechanism in which the released aminoacrylate intermediate covalently attacks the internal aldimine of the enzyme, catalyzes a competing beta-elimination reaction, in which L-Ser is hydrolyzed to NH3 and pyruvate)

Meier, M.; Oliveriusova, J.; Kraus, J.P.; Burkhard, P. Structural insights into mutations of cystathionine beta-synthase (2003), Biochim. Biophys. Acta, 1647, 206-213.
Organisms: Homo sapiens
Protein: patients with homocystinuria
Substrates and products: L-Serine + homocysteine -> Cystathionine + H2O
Variants: A114V (mutation in dimer interface of patients with homocystinurea, variable amounts of residual activity); A114V (mutation in the heme binding site of patients with homocystinurea); A226T (mutation in the connecting loop between the N- and C-terminal domain between beta-strand 7 and alpha-helix 6, patients respond to vitamin B6 treatment); A331V (mutation effects can be suppressed in a yeast assay by the deletion of the regulatory domain of the protein); E176K (mutation in dimer interface of patients with homocystinurea); E176K (mutation in dimer interface of patients with homocystinurea, patients do not respond to vitamin B6 treatment, mutant forms high molecular wight aggregates devoid of heme after expression in Escherichia coli); G116R (mutation in dimer interface of patients with homocystinurea); G148R (active site mutation in patients with homocystinurea); G259S (active site mutation in patients with homocystinurea); G305R (active site mutation in patients with homocystinurea); G307S (active site mutation in patients with homocystinurea); I278T (located in the middle of beta-strand 9 and the beta-sheet of the C-terminal domain, effects of this mutation can be suppressed when expressed in yeast by certain point mutations in the regulatory domain or by complete deletion of the C-terminal region); N228K (active site mutation in patients with homocystinurea); N228S (active site mutation in patients with homocystinurea); P78R (mutation in dimer interface of patients with homocystinurea); P88S (mutation in dimer interface of patients with homocystinurea); R224H (mutation in the connecting loop between the N- and C-terminal domain between beta-strand 7 and alpha-helix 6, patients respond to vitamin B6 treatment); R336C (mutation causes a mild disease type); R336C (mutation in dimer interface of patients with homocystinurea); R336H (mutation causes a mild disease type); R336H (mutation in dimer interface of patients with homocystinurea); R58W (mutation in the heme binding site of patients with homocystinurea, reduced ability to bind heme); S352N (patients with this mutation are not vitamin B6 responsive); T257M (active site mutation in patients with homocystinurea); T353M (mutation effects can be suppressed in a yeast assay by the deletion of the regulatory domain of the protein, patients with this mutation are not vitamin B6 responsive); V180A (mutation in dimer interface of patients with homocystinurea); V354M (patients with this mutation are not vitamin B6 responsive)
Application: medicine (inherited deficiency leads to homocystinura, a disease of sulfur metabolism characterized by increased levels of homocysteine and methionine and decreased levels of cysteine)

Banerjee, R.; Evande, R.; Kabil, O.; Ojha, S.; Taoka, S. Reaction mechanism and regulation of cystathionine beta-synthase (2003), Biochim. Biophys. Acta, 1647, 30-35.
Organisms: Homo sapiens, Mammalia, Saccharomyces cerevisiae
Reaction and mechanism: L-serine + L-homocysteine = L-cystathionine + H2O (mechanism) [Homo sapiens, Saccharomyces cerevisiae]
Natural substrates and products: first step in transsulfuration pathway [Mammalia]
Substrates and products: L-Serine + homocysteine <=> Cystathionine + H2O [Mammalia, Homo sapiens, Saccharomyces cerevisiae]
Cofactors: heme (iron protoporphyrin IX) [Mammalia]; pyridoxal 5'-phosphate (dependent) [Mammalia, Homo sapiens, Saccharomyces cerevisiae]
Activators (+): AdoMet (allosteric regulator, 1mol per mole of monomeric subunit activates the enzyme 2fold) [Homo sapiens]; oxidizing conditions increase the enzyme activity by 2fold [Mammalia]
Inhibitors (-): Dithionite (2fold decrease in enzyme activity due to altered oxidation state of the heme) [Mammalia]; titanium citrate (2fold decrease in enzyme activity due to altered oxidation state of the heme) [Mammalia]
Source tissue: fibroblast [Homo sapiens]; liver [Homo sapiens]
Variants: C272A (spectroscopic properties similar to wild-type enzyme) [Mammalia]; C275S (spectroscopic properties similar to wild-type enzyme) [Mammalia]; D444N (high level of enzyme activity) [Homo sapiens]; C-terminal regulatory domain deletion leads to formation of highly active dimeric enzyme [Homo sapiens, Saccharomyces cerevisiae]
Subunits: dimer (after deletion of the C-terminal regulatory domain) [Homo sapiens, Saccharomyces cerevisiae]; octamer (homooctamer) [Saccharomyces cerevisiae]; tetramer (alpha4 homotetramer) [Homo sapiens]

Meier, M.; Janosik, M.; Kery, V.; Kraus, J.P.; Burkhard, P. Structure of human cystathionine beta-synthase: a unique pyridoxal 5'-phosphate-dependent heme protein (2001), EMBO J., 20, 3910-3916.
Organisms: Homo sapiens
Protein: CBS (P35520)
Substrates and products: L-Serine + homocysteine -> Cystathionine + H2O
Crystal structure: truncated form
Application: medicine (inherited deficiency leads to homocystinura, a disease of sulfur metabolism)

Bruno, S.; Schiaretti, F.; Burkhard, P.; Kraus, J.P.; Janosik, M.; Mozzarelli, A. Functional properties of the active core of human cystathionine beta-synthase crystals (2001), J. Biol. Chem., 276, 16-19.
Organisms: Homo sapiens
Substrates and products: L-Serine + homocysteine -> Cystathionine + H2O
Crystal structure: mutant lacking the S-adenosyl-L-methionine binding site and heme-free crystals, hanging drop vapor diffusion method

Kabil, O.; Toaka, S.; LoBrutto, R.; Shoemaker, R.; Banerjee, R. Pyridoxal phosphate binding sites are similar in human heme-dependent and yeast heme-independent cystathionine beta-synthases. Evidence from 31P NMR and pulsed EPR spectroscopy that heme and PLP cofactors are not proximal in the human enzyme (2001), J. Biol. Chem., 276, 19350-19355.
Organisms: Homo sapiens, Saccharomyces cerevisiae
Reaction and mechanism: L-serine + L-homocysteine = L-cystathionine + H2O (mechanism) [Homo sapiens, Saccharomyces cerevisiae]
Substrates and products: L-Serine + homocysteine <=> Cystathionine + H2O [Homo sapiens, Saccharomyces cerevisiae]
Activators (+): heme (regulatory role) [Homo sapiens]; enzyme is not dependent on heme [Saccharomyces cerevisiae]; pyridoxal 5'-phosphate [Homo sapiens, Saccharomyces cerevisiae]
Purification: 95% purity [Saccharomyces cerevisiae]

Taoka, S.; Banerjee, R. Stopped-flow kinetic analysis of the reaction catalyzed by the full-length yeast cystathionine beta-synthase (2002), J. Biol. Chem., 277, 22421-22425.
Organisms: Saccharomyces cerevisiae
Reaction and mechanism: L-serine + L-homocysteine = L-cystathionine + H2O (mechanism)
Substrates and products: L-Serine + homocysteine <=> Cystathionine + H2O (in the forward direction an external aldimine of serine and an aminoacrylate intermediate are formed, the aminoacrylate binds to homocysteine and converts to cystathione, in the reverse reaction cystathione binds to the enzyme and is rapidly converted to the aminoacrylate without accumulation of the external aldimine)
KM: 1.2 mM for homocysteine (37°C, L-serine pre-treatment); 2.3 mM for homocysteine (37°C, homocysteine pre-treatment); 3.5 mM for L-serine (37°C, homocysteine pre-treatment); 4.9 mM for L-serine (37°C, L-serine pre-treatment)
kcat: 14.7 s-1 for L-serine (37°C, L-serine pre-treatment); 16.8 s-1 for L-serine (37°C, homocysteine pre-treatment)

Eto, K.; Kimura, H. A novel enhancing mechanism for hydrogen sulfide-producing activity of cystathionine beta-synthase (2002), J. Biol. Chem., 277, 42680-42685.
Organisms: Rattus norvegicus
Substrates and products: L-Serine + homocysteine -> Cystathionine + H2O
Activators (+): sodium nitroprusside (enhances activity by interacting with cysteine residues, N-ethylmaleimide abolishes this effect)
Variants: C162S (activity can be enhanced by sodium nitroprusside); C367S (activity can be enhanced by sodium nitroprusside); C476S (activity can be enhanced by sodium nitroprusside); C49S (activity can be enhanced by sodium nitroprusside)

Oliveriusova, J.; Kery, V.; Maclean, K.N.; Kraus, J.P. Deletion mutagenesis of human cystathionine beta-synthase. Impact on activity, oligomeric status, and S-adenosylmethionine regulation (2002), J. Biol. Chem., 277, 48386-48394.
Organisms: Homo sapiens
Substrates and products: L-Serine + homocysteine <=> Cystathionine + H2O
Variants: deletion of 70 N-terminal residues results in a heme-free protein retaining 20% activity, additional deletion of 151 C-terminal residues results in an inactive enzyme, deletion of 8 C-terminal residues results in increased enzyme activity and abolishes any further activation by S-adenosyl-L-methionine
Subunits: tetramer (SDS-PAGE)
Cloning: expressed in Escherichia coli
Purification: full length enzyme exhibits a strong tendency toward aggregation during the course of purification as well as in the purified state

Zou, C.G.; Banerjee, R. Tumor necrosis factor-a-induced targeted proteolysis of cystathionine beta-xynthase modulates redox homeostasis (2003), J. Biol. Chem., 278, 16802-16808.
Organisms: Homo sapiens
Substrates and products: L-Serine + homocysteine <=> Cystathionine + H2O
Activators (+): tumor necrosis factor-alpha (leads to cleavage of the enzyme to a truncated form and therefore increases the activity, 50% increase of activity after treatment of HepG2 cells for 16 h)
Source tissue: Hep-G2 cell

Miles, E.W.; Kraus, J.P. Cystathionine {beta}-synthase: structure, function, regulation and location of homocystinuria-causing mutations (2004), J. Biol. Chem., 279, 29871-29874.
Organisms: Homo sapiens, Saccharomyces cerevisiae, Trypanosoma cruzi
Protein: CBS (P35520) [Homo sapiens]
Reaction and mechanism: L-serine + L-homocysteine = L-cystathionine + H2O (ping-pong mechanism) [Saccharomyces cerevisiae, Homo sapiens]
Substrates and products: L-cysteine + 2-mercaptoethanol -> S-hydroxyethyl-L-cysteine + H2S [Homo sapiens]; L-Serine + homocysteine <=> Cystathionine + H2O [Saccharomyces cerevisiae, Trypanosoma cruzi]; L-Serine + homocysteine <=> Cystathionine + H2O (catalyzes a beta-replacement reaction in which an electronegative substituent in the beta-position of the amino acid substrate is replaced by a nucleophile, binding of L-serine as the external aldimine is faster than formation of the aminoacrylate intermediate, the rate-limiting step is the reaction of aminoacrylate with L-homocysteine to form L-cystathione, rate of the forward reaction is 38fold greater than the reverse reaction) [Homo sapiens]
Cofactors: heme [Homo sapiens]; heme is no cofactor [Saccharomyces cerevisiae, Trypanosoma cruzi]; pyridoxal 5'-phosphate [Saccharomyces cerevisiae, Trypanosoma cruzi]; pyridoxal 5'-phosphate (dependent) [Homo sapiens]
Activators (+): enzyme can not be activated by S-adenosyl-L-methionine [Trypanosoma cruzi]; S-adenosyl-L-methionine (3fold activation, allosteric regulator) [Saccharomyces cerevisiae]; S-adenosyl-L-methionine (3fold activation, allosteric regulator of the full length enzyme, does not activate the truncated enzyme) [Homo sapiens]
Source tissue: fibroblast [Homo sapiens]
Variants: S466L (enzyme is constitutively activated, does bind S-adenosyl-L-methionine, but is not activated by it) [Homo sapiens]
Application: medicine (inherited dysfunction of the enzyme leads to homocystinurea, mutations can occur at the dimer interface, the active site, the heme-binding site and the predicted interface region between the catalytic domain and the missing regulatory domain of the truncated enzyme) [Homo sapiens]

Maclean, K.N.; Janosik, M.; Oliveriusova, J.; Kery, V.; Kraus, J.P. Transsulfuration in Saccharomyces cerevisiae is not dependent on heme: purification and characterization of recombinant yeast cystathionine beta-synthase (2000), J. Inorg. Biochem., 81, 161-171.
Organisms: Saccharomyces cerevisiae
Protein: CYS4 (P32582)
Cofactors: no dependence on heme; pyridoxal 5'-phosphate (dependent)
Activators (+): S-adenosyl-L-methionine does not activate

Taoka, S.; Banerjee, R. Characterization of NO binding to human cystathionine beta-synthase: possible implications of the effects of CO and NO binding to the human enzyme (2001), J. Inorg. Biochem., 87, 245-251.
Organisms: Homo sapiens
Substrates and products: L-Serine + homocysteine -> Cystathionine + H2O
Cofactors: heme (dependent); pyridoxal 5'-phosphate (dependent)
Inhibitors (-): NO (inhibits full length enzyme)
Ki: 0.32 mM for NO

Taoka, S.; Green, E.L.; Loehr, T.M.; Banerjee, R. Mercuric chloride-induced spin or ligation state changes in ferric or ferrous human cystathionine beta-synthase inhibit enzyme activity (2001), J. Inorg. Biochem., 87, 253-259.
Organisms: Homo sapiens
Substrates and products: L-Serine + homocysteine -> Cystathionine + H2O
Cofactors: heme; pyridoxal 5'-phosphate
Inhibitors (-): HgCl2 (inhibits enzyme activity by interacting with the heme)

Shen, W.; McGath, M.K.; Evande, R.; Berkowitz, D.B. A continuous spectrophotometric assay for human cystathionine beta-synthase (2005), Anal. Biochem., 342, 103-110.
Organisms: Homo sapiens
Substrates and products: L-serine + cysteamine -> L-thialysine; L-serine + L-homocysteine -> cystathionine + H2O
KM: 1.2 mM for L-serine (pH 8.0, 37°C, reaction with cysteamine, continous UV assay); 2.2 mM for L-serine (pH 8.0, 37°C, reaction with cysteamine, Mudd assay); 3.7 mM for L-homocysteine (pH 8.0, 37°C); 4.9 mM for L-serine (pH 8.0, 37°C, reaction with L-homocysteine); 5.6 mM for cysteamine (pH 8.0, 37°C, UV assay); 6.6 mM for cysteamine (pH 8.0, 37°C, Mudd assay)
kcat: 1.3 s-1 for L-serine (pH 8.0, 37°C, reaction with cysteamine, continous UV assay); 2.5 s-1 for L-serine (pH 8.0, 37°C, reaction with cysteamine, Mudd assay); 7.5 s-1 for L-serine (pH 8.0, 37°C, reaction with L-homocysteine)
Specific activity: continous spectrometric assay for cystathionine beta-synthase
Names used: hCBS

Bar-Or, D.; Curtis, C.G.; Sullivan, A.; Rael, L.T.; Thomas, G.W.; Craun, M.; Bar-Or, R.; Maclean, K.N.; Kraus, J.P. Plasma albumin cysteinylation is regulated by cystathionine beta-synthase (2004), Biochem. Biophys. Res. Commun., 325, 1449-1453.
Organisms: Rattus norvegicus
Natural substrates and products: plasma albumin cysteinylation is regulated by cystathionine beta-synthase
Source tissue: intestine

Ichinohe, A.; Kanaumi, T.; Takashima, S.; Enokido, Y.; Nagai, Y.; Kimura, H. Cystathionine beta-synthase is enriched in the brains of Down's patients (2005), Biochem. Biophys. Res. Commun., 338, 1547-1550.
Organisms: Homo sapiens
Protein: Down's syndrome patients
Natural substrates and products: the overexpression of cystathionine beta-synthase may cause the developmental abnormality in cognition in Down's syndrome children and may lead to Alzheimer type of disease in Down's syndrom adults
Source tissue: brain (cystathionine beta-synthase is enriched in the brains of Down's syndrome patients)

Pazicni, S.; Lukat-Rodgers, G.S.; Oliveriusova, J.; Rees, K.A.; Parks, R.B.; Clark, R.W.; Rodgers, K.R.; Kraus, J.P.; Burstyn, J.N. The redox behavior of the heme in cystathionine beta-synthase is sensitive to pH (2004), Biochemistry, 43, 14684-14695.
Organisms: Homo sapiens
Protein: recombinant
Cofactors: heme (the heme favors the ferric state at lower pH and, in the presence of reductants, attains the ferric state via transient formation of the ferrous state. Fe(II)-enzyme and Fe(III)-enzyme are apparently interconverted by a proton-controlled internal electron transfer process); pyridoxal 5'-phosphate
pH optimum: 8.5 (full-length Fe(III)-enzyme and truncated Fe(III) CBS-45)
pH range: 7.2-9.3 (pH 7.2: about 45% of maximal activity, pH 9.3: about 75% of maximal activity, full-length Fe(III)-enzyme and truncated Fe(III) CBS-45)

Wang, L.; Jhee, K.H.; Hua, X.; DiBello, P.M.; Jacobsen, D.W.; Kruger, W.D. Modulation of cystathionine beta-synthase level regulates total serum homocysteine in mice (2004), Circ. Res., 94, 1318-1324.
Organisms: Homo sapiens
Natural substrates and products: elevated total plasma homocysteine is an independent risk factor in the development of vascular disease in humans. Elevating cystathionine beta-synthase level is an effective method to lower plasma homocysteine levels
Cloning: transgenic mice that contain the human cystathionine beta-synthase cDNA under control of the zinc-inducible metallothionein promoter (Tg-CBS). In the presence of zinc, Tg-CBS mice have a 2fold to 4fold increase in liver and kidney cystathionine beta-synthase activity compared with nontransgenic littermates

Enokido, Y.; Suzuki, E.; Iwasawa, K.; Namekata, K.; Okazawa, H.; Kimura, H. Cystathionine beta-synthase, a key enzyme for homocysteine metabolism, is preferentially expressed in the radial glia/astrocyte lineage of developing mouse CNS (2005), FASEB J., 19, 1854-1856.
Organisms: Mus musculus
Natural substrates and products: cystathionine beta-synthase is a key enzyme for homocysteine metabolism, it is associated with the generation and/or differentiation of the radial glia/astrocyte linage cells in the developing central nervous system
Source tissue: astrocyte (cystathionine beta-synthase is associated with the generation and/or differentiation of the radial glia/astrocyte lineage cells in the developing central nervous system); central nervous system (cystathionine beta-synthase is associated with the generation and/or differentiation of the radial glia/astrocyte lineage cells in the developing central nervous system)
Application: medicine (a deficiency of cystathionine beta-synthase causes various neurodevelopmental defects which result in complex neuropathological features associated with abnormal homocysteine metabolism, and also suggest that radial glia/astrocyte lineage cells might be a new therapeutic target for preventing and treating them)

Wang, L.; Chen, X.; Tang, B.; Hua, X.; Klein-Szanto, A.; Kruger, W.D. Expression of mutant human cystathionine beta-synthase rescues neonatal lethality but not homocystinuria in a mouse model (2005), Hum. Mol. Genet., 14, 2201-2208.
Organisms: Homo sapiens
Natural substrates and products: the enzyme may have additional in vivo functions beyond its role as a homocysteine metabolizing enzyme
Variants: I278T (mutant enzyme is inactive, although transgenic mouse line that expresses I278T possess the ability to rescue the neonatal lethality associated with homozygosity for the Cbs- allele); I278T/T424N (mutant enzyme is inactive, although transgenic mouse line that expresses I278T/T424N possess the ability to rescue the neonatal lethality associated with homozygosity for the Cbs- allele)

Chen, X.; Jhee, K.H.; Kruger, W.D. Production of the neuromodulator H2S by cystathionine beta-synthase via the condensation of cysteine and homocysteine (2004), J. Biol. Chem., 279, 52082-52086.
Organisms: Homo sapiens
Protein: recombinant
Substrates and products: L-Cysteine + DL-homocysteine -> Cystathionine + H2S (full-length enzyme and truncated enzyme form lacking the C-terminal regulatory domain); L-Serine + homocysteine -> Cystathionine + H2O
Cofactors: S-adenosyl-L-methionine (stimulates)
KM: 1.74 mM for L-serine (pH 8.6); 6.11 mM for L-cysteine (pH 8.6)
kcat: 3.13 s-1 for L-cysteine (pH 8.6); 4.39 s-1 for L-cysteine (pH 8.6); 10.2 s-1 for L-serine (pH 8.6)
Cloning: expression in yeast or in Escherichia coli

de Lucca, M.; Casique, L. Characterization of cystathionine b-synthase gene mutations in homocystinuric Venezuelan patients: identification of one novel mutation in exon 6 (2004), Mol. Genet. Metab., 81, 209-215.
Organisms: Homo sapiens
Protein: gene mutations in Venezuelan patients: G85R, T191M, D234N, D444N and Q243X. The mutations present in each country differ from each other depending on the demographic profile
Application: diagnostics (the mutations present in each country differ from each other depending on the demographic profile. Therefore, specific mutations scanning must be performed in each population for diagnosis and prognosis purposes)

Miller, M.D.; Schwarzenbacher, R.; et al. Crystal structure of a tandem cystathionine-beta-synthase (CBS) domain protein (TM0935) from Thermotoga maritima at 1.87 A resolution (2004), Proteins, 57, 213-217.
Organisms: Thermotoga maritima
Crystal structure: nanodropletvapor diffusion method, crystal structure of a tandem cystathionine-beta-synthase domain protein (TM0935) from Thermotoga maritima at 1.87 A resolution
Names used: TM0935

Pong, W.W.; Stouracova, R.; Frank, N.; Kraus, J.P.; Eldred, W.D. Comparative localization of cystathionine beta-synthase and cystathionine gamma-lyase in retina: differences between amphibians and mammals (2007), J. Comp. Neurol., 505, 158-165.
Organisms: Ambystoma tigrinum, Mus musculus
Substrates and products: L-serine + L-homocysteine -> cystathionine + H2O [Mus musculus, Ambystoma tigrinum]
Source tissue: cerebellum [Mus musculus, Ambystoma tigrinum]; liver [Mus musculus, Ambystoma tigrinum]; no cystathionine beta-synthase activity in retina [Mus musculus]; retina (found in somas in the inner nuclear layer and as punctate staining in the inner and outer plexiform layers in the salamander retina) [Ambystoma tigrinum]

Vitvitsky, V.; Prudova, A.; Stabler, S.; Dayal, S.; Lentz, S.R.; Banerjee, R. Testosterone regulation of renal cystathionine beta-synthase: implications for sex-dependent differences in plasma homocysteine levels (2007), Am. J. Physiol. Renal Physiol., 293, F594-F600.
Organisms: Cavia porcellus, Homo sapiens, Mesocricetus auratus, Oryctolagus cuniculus, Rattus norvegicus, Mus musculus
Protein: strain C57BL/6J, strain BALB/c, strain Black Swiss [Mus musculus]
Source tissue: kidney (cystathionine beta-synthase activity is indistinguishable in females and males) [Cavia porcellus, Oryctolagus cuniculus, Mesocricetus auratus]; kidney (higher cystathionine beta-synthase activity in females versus males) [Homo sapiens, Rattus norvegicus]; kidney (higher cystathionine beta-synthase activity in males versus females) [Mus musculus]
Names used: cystathionine beta-synthase [Cavia porcellus, Mus musculus, Homo sapiens, Rattus norvegicus, Oryctolagus cuniculus, Mesocricetus auratus]

Frank, N.; Kent, J.O.; Meier, M.; Kraus, J.P. Purification and characterization of the wild type and truncated human cystathionine beta-synthase enzymes expressed in E. coli (2007), Arch. Biochem. Biophys., 470, 64-72.
Organisms: Homo sapiens
Substrates and products: L-serine + L-homocysteine -> cystathionine + H2O; O-acetyl-L-serine + L-homocysteine -> ? (poor substrate for both the wild type and the N- and C-terminally truncated enzyme 71400 CBS)
Cofactors: heme (cystathionine beta-synthase binds one mole of heme per subunit)
Activators (+): S-adenosyl-L-methionine (stimulates); S-adenosylhomocysteine (stimulates activity 1.1fold at 0.48 mM); sinefungin (stimulates activity 1.28fold at 1 mM)
KM: 1 mM for L-homocysteine (37°C, pH 8.0, wild-type enzyme, with S-adenosyl-L-methionine); 1.04 mM for L-homocysteine (37°C, pH 8.0, wild-type enzyme, without S-adenosyl-L-methionine); 1.41 mM for L-serine (37°C, pH 8.0, wild-type enzyme, without -adenosyl-L-methionine); 2.13 mM for L-serine (37°C, pH 8.0, wild-type enzyme, with S-adenosyl-L-methionine)
kcat: 0.52 s-1 for L-serine (37°C, pH 8.0, wild-type enzyme, with S-adenosyl-L-methionine); 3.3 s-1 for L-homocysteine (37°C, pH 8.0, wild-type enzyme, without S-adenosyl-L-methionine); 3.67 s-1 for L-serine (37°C, pH 8.0, wild-type enzyme, without S-adenosyl-L-methionine); 4.66 s-1 for L-homocysteine (37°C, pH 8.0, wild-type enzyme, without S-adenosyl-L-methionine); 12.7 s-1 for L-homocysteine (37°C, pH 8.0, wild-type enzyme, with S-adenosyl-L-methionine); 14.01 s-1 for L-serine (37°C, pH 8.0, wild-type enzyme, with S-adenosyl-L-methionine)
Specific activity: 2.3 µmol/min/mg (wild-type enzyme)
pH optimum: 8.5 (broad, full-length and the C-terminally truncated enzyme (CBS 1-413)); 9 (sharp, N- and C-terminally truncated enzyme (BS 71-400))
pH range: 7.3-9.5 (pH 7.3: about 45% of maximal activity, pH 9.5: about 80% of maximal activity, full-length and the C-terminally truncated enzyme (CBS 1-413)); 8.3-9.5 (pH 8.3: about 45% of maximal activity, pH 9.5: about 85% of maximal activity N- and C-terminally truncated enzyme (BS 71-400))
Cloning: expression of wild type and truncated human cystathionine beta-synthase enzyme in Escherichia coli
Purification: wild type and truncated human cystathionine beta-synthase expressed in Escherichia coli

Frank, N.; Kery, V.; Maclean, K.N.; Kraus, J.P. Solvent-accessible cysteines in human cystathionine beta-synthase: crucial role of cysteine 431 in S-adenosyl-L-methionine binding (2006), Biochemistry, 45, 11021-11029.
Organisms: Homo sapiens
Substrates and products: L-Serine + homocysteine -> Cystathionine + H2O
Activators (+): S-adenosyl-L-methionine (activates)
Variants: C15S (mutagenesis does not affect catalysis or S-adenosyl-L-methionine activation but significantly reduces aggregation of the purified enzyme in vitro); C431S (mutagenesis results in a constitutively activated form of CBS that can not be further activated by either S-adenosyl-L-methionine or thermal activation)

Kabil, O.; Zhou, Y.; Banerjee, R. Human cystathionine beta-synthase is a target for sumoylation (2006), Biochemistry, 45, 13528-13536.
Organisms: Homo sapiens
Localisation: nucleus (sumoylated CBS is present in the nucleus where it is associated with the nuclear scaffold)
Post-translational modification: sumoylation (CBS is modified by the small ubiquitin-like modifier-1 protein (SUMO-I) under both in vitro and in vivo conditions. Deletion analysis of CBS indicates that the C-terminal regulatory domain is required for interaction with proteins in the sumoylation machinery. Sumoylated CBS is present in the nucleus where it is associated with the nuclear scaffold)
Names used: cystathionine beta-synthase

Cherney, M.M.; Pazicni, S.; Frank, N.; Marvin, K.A.; Kraus, J.P.; Burstyn, J.N. Ferrous human cystathionine beta-synthase loses activity during enzyme assay due to a ligand switch process (2007), Biochemistry, 46, 13199-13210.
Organisms: Homo sapiens
Metals and ions: Fe2+ ferrous human cystathionine beta-synthase loses activity during enzyme assay due to a ligand switch process

Sen, S.; Banerjee, R. A pathogenic linked mutation in the catalytic core of human cystathionine beta-synthase disrupts allosteric regulation and allows kinetic characterization of a full-length dimer (2007), Biochemistry, 46, 4110-4116.
Organisms: Homo sapiens
Substrates and products: L-serine + L-homocysteine -> cystathionine + H2O
Variants: K102N (KM for L-serine is about 2fold higher than wild-type value. KM for L-homocysteine is 2fold higher than wild-type value); P78R (KM for L-serine is about 4fold higher than wild-type value. KM for L-homocysteine is comparable to wild-type value); P78R/K102N (KM for L-serine is about 2fold higher than wild-type value. Mutant enzyme is insensitive to allosteric regulation and unresponsive to S-adenosyl-L-methionine)
Subunits: mutant enzymes K102N and P78R/K102N behaves like wild-type enzyme by native gel chromatography and exist as a mixture of higher-order quaternary states
Cloning: mutant enzymes K102N, P78R and P78R/K102N are expressed in Escherichia coli and purified as glutathione S-transferase fusion proteins using recombinant expression